Akp3 (MGI:MGI:87984)
GO-CAM causal activity model. Organism: Mus musculus.

Annotated activities:
- Akp3 acts causally upstream of or within multicellular organism growth [mutant phenotype: PMID 1682057]
- Akp3 acts causally upstream of or within post-anal tail morphogenesis [mutant phenotype: PMID 1682057]
- Akp3 acts causally upstream of or within neurogenesis [mutant phenotype: PMID 1682057]
- Akp3 acts causally upstream of or within neural tube development [mutant phenotype: PMID 1682057]